3,4,5,3',4'-pentachlorobiphenyl
Fundulus heteroclitus, Comparative Toxicogenomics Database, MeSH C023035

3,4,5,3',4'-pentachlorobiphenyl results in increased expression of mRNA:
- CYP1A, CYP1B1, CYP1C1 (PMID 20471113)

3,4,5,3',4'-pentachlorobiphenyl results in increased activity of protein:
- CYP1A (PMID 15579409)

Interactions in context:
- AHR2 protein affects the susceptibility to 3,4,5,3',4'-pentachlorobiphenyl (PMID 20605646)
- alpha-naphthoflavone inhibits the reaction [3,4,5,3',4'-pentachlorobiphenyl results in increased activity of CYP1A protein] (PMID 15579409)
